Cytosolic nucleic acids sensors and autophagy
Pattern Recognition Receptors and Autophagy. Ji Eun Oh, et al. Front Immunol. 2014;5:300. PMC4070062, F3

Cytosolic nucleic acids sensors and autophagy. (A) Autophagy negatively regulates type I IFNs production after viral infection. The Atg5–Atg12 conjugates directly interact with the CARD domains of RIG-I and IPS-1, inhibiting subsequent RLR signaling pathway and type I IFNs production. In another way, autophagy regulates RLR signaling by acting as a scavenger of dysfunctional mitochondria as well as mitochondria-associated IPS-1. Following dsDNA stimulation, STING is translocated from the ER to the Golgi apparatus and assembled with TBK1, which phosphorylates the transcription factor IRF3. During this process, Atg9a colocalizes with STING in the Golgi apparatus and controls the assembly of STING. (B) During mycobacterial clearance, ubiquitin-mediated autophagy targeting M. tuberculosis is shown to be activated by the SITNG-dependent cytosolic sensing pathway. Mycobacterial extracellular DNA, which is exposed to the host through ESX-1-mediated permeabilization of the phagosomal membrane, is recognized by the STING-dependent cytosolic pathway. The ubiquitinated bacterial DNA, which binds to the autophagosome-associated protein LC3 via adaptor protein p62 and NDP52, is targeted to the selective autophagy pathway. (C) Cytosolic DNA-sensing cGAS produces cGAMP, which binds to and activates the adaptor protein STING, thus leading to the production of type I IFNs. Direct interaction between cGAS and Beclin-1 suppresses cGAMP synthesis. Moreover, this interaction activates PI3K III-induced autophagy, enhancing the autophagy-mediated degradation of pathogen DNA. cGAMP generated by cGAS initially activate STING-dependent type I IFN responses. However, they subsequently trigger negative-feedback control of STING activity through phosphorylation of STING by serine/threonine ULK1 (ATG1).

Automatic matches of the figure's words to Homo sapiens gene names (unchecked): CGAS, ESX1, IRF3
